Organism: Shewanella amazonensis (strain ATCC BAA-1098 / SB2B)

Sub-pathway: glutathione from L-cysteine and L-glutamate
Step 1 of 2: Glutamate--cysteine ligase, gene gshA (Sama_1058), UniProt A1S4F9, EC 6.3.2.2
  L-cysteine + L-glutamate + ATP = gamma-L-glutamyl-L-cysteine + ADP + phosphate + H(+) [RHEA:13285]
  Evidence for the pathway: by sequence model

Pathway: glutathione biosynthesis (sulfur metabolism) in Shewanella amazonensis (strain ATCC BAA-1098 / SB2B).
